# glycine---oxaloacetate transaminase
KEGG ortholog K28179
Symbol: bhcA
EC: 2.6.1.35

## Reactions catalysed
* Glycine + Oxaloacetate <=> Glyoxylate + L-Aspartate (R00373)

## Pathways
* Glyoxylate and dicarboxylate metabolism (map00630)
* Metabolic pathways (map01100)
* Microbial metabolism in diverse environments (map01120)

## Functional classification
* Enzymes > 2. Transferases > 2.6  Transferring nitrogenous groups > 2.6.1  Transaminases > 2.6.1.35  glycine---oxaloacetate transaminase

## Cross-references
* COG: COG0075
* GO: 0047303

## References
* Schada von Borzyskowski L et al. Marine Proteobacteria metabolize glycolate via the beta-hydroxyaspartate cycle. Nature 575:500-504 (2019) PMID:31723261
